MNXR178606: RXNQT-4238.c

Reaction: H(+) + octacosanal = heptacosane + carbon monoxide(1+)
Mass and charge balanced.

The same reaction in each source database:
- ModelSEED rxn28933 (RXNQT-4238.c): H+ + octacosanal = CO + heptacosane
